POA1 (SGD:S000000226)
GO-CAM causal activity model. Organism: Saccharomyces cerevisiae S288C.

Annotated activities:
- POA1 has ADP-D-ribose binding [direct assay: PMID 15902274]
- POA1 has ADP-ribosylglutamate-[protein] hydrolase activity [direct assay: PMID 23474712]
- POA1 acts in tRNA splicing, via endonucleolytic cleavage and ligation [author statement supported by traceable reference: PMID 15684411]
- POA1 has phosphatase activity [direct assay: PMID 10550052, PMID 15684411]
Other statements:
- POA1 has no recorded location [no data found: GO_REF:0000015]